Candidate Homo sapiens genes, from OCR of the figure and alias matching: SOCS3, JAK2, GRB2, MTOR, STAT3, EGR1
Candidate Mus musculus genes, from OCR of the figure and alias matching: Socs3, Jak2, Grb2, Mtor, Stat3

Caption: Schematic representation of the leptin-induced pathways. After leptin binds to the long isoform of the leptin receptor (LepRb), Jak2 is activated at the box 1 motif, resulting in the autophosphorylation of tyrosine residues and phosphorylation of tyrosines that provide docking sites for signaling proteins containing src homology 2 (SH-2) domains. The autophosphorylated Jak2 at the box 1 motif can lead to activation of phosphatidylinositol 3-kinase (PI3K)/Akt pathway. Akt can regulate a wide range of targets including FOXO1 and NF-κB. Both Tyr1077 and Tyr1138 bind to STAT5, whereas only Tyr1138 recruits STAT1 and STAT3. STAT3 proteins form dimers and translocate to the nucleus to induce expression of genes such as c-fos, c-jun, egr-1, activator protein-1 (AP-1), and suppressors of cytokine signaling 3 (SOCS3). SOCS3 negatively regulates signal transduction by leptin by binding to phosphorylated tyrosines on the receptor, to inhibit the binding of STAT proteins and the SH-2 domain-containing phosphatase-2 (SHP-2). SHP-2 activates the mitogen-activated protein kinase (MAPK) pathways including extracellular signal-regulated kinase (ERK1/2), p38 MAPK, and p42/44 MAPK through an interaction with the adaptor protein growth factor receptor-bound protein 2 (GRB2), to induce cytokine and chemokine expression in immune cells.
Paper: Role of Adipokines Signaling in the Modulation of T Cells Function. Claudio Procaccini, et al. Front Immunol. 2013;4:332. PMC3799205, F1
Pathway figure: The leptin-induced pathways
